Organism: Streptococcus pyogenes serotype M5 (strain Manfredo)

Sub-pathway: NAD(+) from deamido-NAD(+) (ammonia route)
Step 1 of 1: NH(3)-dependent NAD(+) synthetase, gene nadE (SpyM50434), UniProt A2RD51, EC 6.3.1.5
  deamido-NAD(+) + NH4(+) + ATP = AMP + diphosphate + NAD(+) + H(+) [RHEA:21188]
  Function: Catalyzes the ATP-dependent amidation of deamido-NAD to form NAD. Uses ammonia as a nitrogen source.
  Evidence for the pathway: by sequence model

Pathway: NAD(+) biosynthesis (cofactor biosynthesis) in Streptococcus pyogenes serotype M5 (strain Manfredo).
